Organism: Geobacillus thermodenitrificans (strain NG80-2)

Sub-pathway: D-glyceraldehyde 3-phosphate and glycerone phosphate from D-glucose
Step 2 of 4: Glucose-6-phosphate isomerase, gene pgi (GTNG_2877), UniProt A4ISB8, EC 5.3.1.9
  alpha-D-glucose 6-phosphate = beta-D-fructose 6-phosphate [RHEA:11816]
  Location: Cytoplasm
  Evidence for the pathway: by sequence model

Sub-pathway: D-glyceraldehyde 3-phosphate from glycerone phosphate
Step 1 of 1: Triosephosphate isomerase, gene tpiA (GTNG_3005), UniProt A4ISP6, EC 5.3.1.1
  D-glyceraldehyde 3-phosphate = dihydroxyacetone phosphate [RHEA:18585]
  Location: Cytoplasm
  Function: Involved in the gluconeogenesis. Catalyzes stereospecifically the conversion of dihydroxyacetone phosphate (DHAP) to D-glyceraldehyde-3-phosphate (G3P).
  Evidence for the pathway: by sequence model

Sub-pathway: pyruvate from D-glyceraldehyde 3-phosphate
Step 3 of 5: 2,3-bisphosphoglycerate-independent phosphoglycerate mutase, gene gpmI (GTNG_3004), UniProt A4ISP5, EC 5.4.2.12
  (2R)-2-phosphoglycerate = (2R)-3-phosphoglycerate [RHEA:15901]
  Cofactors: Mn(2+)
  Evidence for the pathway: by sequence model
Step 4 of 5: Enolase, gene eno (GTNG_3003), UniProt A4ISP4, EC 4.2.1.11
  (2R)-2-phosphoglycerate = phosphoenolpyruvate + H2O [RHEA:10164]
  Cofactors: Mg(2+)
  Location: Cytoplasm. Secreted. Cell surface
  Function: Catalyzes the reversible conversion of 2-phosphoglycerate (2-PG) into phosphoenolpyruvate (PEP). It is essential for the degradation of carbohydrates via glycolysis.
  Evidence for the pathway: by sequence model

Pathway: glycolysis (carbohydrate degradation) in Geobacillus thermodenitrificans (strain NG80-2).
